Signalling family: APELIN signalling
Organism: Mus musculus
Source: CellChatDB v2

Ligand -> receptor pairs (+ joins subunits):
1. Apln -> Aplnr (secreted signaling; KEGG: mmu04371)

Ligand-side genes: Apln (Apelin)
Receptor genes: Aplnr (Apelin receptor)